D-threo-aldose 1-dehydrogenase
KEGG ortholog K00064
EC: 1.1.1.122

## Reactions catalysed
L-Galactose + NAD+ <=> L-Galactono-1,4-lactone + NADH + H+ (R07675)
L-Fucose + NAD+ <=> L-Fucono-1,5-lactone + NADH + H+ (R08926)

## Pathways
Fructose and mannose metabolism (map00051)
Ascorbate and aldarate metabolism (map00053)
Metabolic pathways (map01100)
Biosynthesis of secondary metabolites (map01110)
Microbial metabolism in diverse environments (map01120)

## Functional classification
Enzymes > 1. Oxidoreductases > 1.1  Acting on the CH-OH group of donors > 1.1.1  With NAD+ or NADP+ as acceptor > 1.1.1.122  D-threo-aldose 1-dehydrogenase

## Cross-references
COG: COG0667
GO: 0047834

## References
Yamamoto-Otake H et al. Cloning and sequencing of the L-fucose dehydrogenase gene from Pseudomonas sp. No. 1143. Biosci Biotechnol Biochem 58:2281-2 (1994) PMID:7765723
